Relations of Homo sapiens PDE4B in Comparative Toxicogenomics Database, through Pathway Commons
Gene-to-gene relations here were derived automatically, often by joining two papers through a shared chemical. They need not mean that one gene acts on the other.

PDE4B catalyses a step that precedes the step catalysed by CGA [PMID 23071612]; CGB3 [PMID 19541795]; CGB5 [PMID 19541795]; CGB8 [PMID 19541795]; LHB [PMID 23071612].
PDE4B changes the state of ARRB2 [PMID 25191754]; CARM1 [PMID 20360387]; ESR1 [PMID 20360387]; GLP1R [PMID 25191754]; GRK2 [PMID 25191754]; HRH2; INHBA [PMID 20074812]; PRL [PMID 20074812]; PTK2 [PMID 12826277]; RAP1B [PMID 21693435]; TFF1 [PMID 20360387].
PDE4B controls production of 3',5'-cyclic AMP.
PDE4B has its expression controlled by ESR2 [PMID 20404318]; FSHB [PMID 18535249]; NOG [PMID 27188386]; TGFB1 [PMID 30165855]; TRIM33.
PDE4B has its state changed by ADCYAP1 [PMID 7733904, 16293762]; ADIPOQ [PMID 16293762, 18931039]; ADRB1 [PMID 11562432, 12761341, 14502278, 14730417, 15060759, 16293762 and 3 more]; ADRB2 [PMID 10516654, 10952688, 11562432, 12920204, 14730417, 16036225 and 7 more]; ADRB3 [PMID 10952688, 14730417, 16293762]; AVP [PMID 16293762, 20683494]; AVPR2 [PMID 16293762, 20683494, 33638691]; CALCA [PMID 15297469, 16293762, 17295025, 18463244]; CGA [PMID 16293762, 20378682, 21642635, 23071612, 31132478, 33638691]; CGB3 [PMID 16293762, 20667998, 22461451, 23347875]; CGB5 [PMID 16293762, 20667998, 22461451, 23347875]; CGB8 [PMID 16293762, 20667998, 22461451, 23347875]; CNR1 [PMID 10422789, 11730719, 16293762, 17953657, 27429655]; CNR2 [PMID 16293762, 17558435, 27429655]; CRH [PMID 16293762, 20702571]; CRHR1 [PMID 16293762, 20702571]; DRD1 [PMID 16293762]; DRD2 [PMID 16293762, 17958328]; ESR1 [PMID 16293762, 19766106]; ESR2 [PMID 16293762, 19766106]; FSHB [PMID 16293762, 18535249]; FSHR [PMID 16293762]; GCG [PMID 16293762, 25191754]; GHRH [PMID 16293762, 22308467]; GIP [PMID 16293762, 25191754].
PDE4B has its state changed by GIPR [PMID 16293762, 25191754]; GLP1R [PMID 16293762, 25191754]; GNAL [PMID 15598656, 16293762]; GNAS [PMID 11895442, 15598656, 16293762]; GPBAR1 [PMID 16293762, 17963371]; HCAR2 [PMID 16293762, 17124637, 20655299]; HCAR3 [PMID 16293762, 19237584]; HRH1 [PMID 2419744, 16293762]; HRH2 [PMID 9187264, 9681472, 12065605, 16293762]; HTR1A [PMID 11356925, 16293762, 20580787]; HTR1B [PMID 11134654, 16293762]; HTR7 [PMID 10720076, 14578406, 16293762, 19509219]; IL1B [PMID 8904084, 16293762, 17709599]; IL4 [PMID 12230500, 16293762]; LEP [PMID 11342529, 16293762]; LHB [PMID 6430271, 16293762, 23071612, 33638691]; LHCGR [PMID 16293762]; PEBP1 [PMID 16293762, 26670611]; PTGER2 [PMID 16293762]; PTGER4 [PMID 16293762]; PTHLH [PMID 10600786, 16293762]; SLC6A2 [PMID 16293762, 17234900]; SLC6A3 [PMID 15764732, 16293762, 17234900]; SLC6A4 [PMID 16293762, 17234900]; SST [PMID 16293762, 22056254].
PDE4B has its state changed by SSTR2 [PMID 16293762, 22056254]; TAAR1 [PMID 16293762]; TSHB [PMID 16293762, 21072367, 21123444]; TSHR [PMID 16293762, 21123444]; VIP [PMID 7733904, 16293762]; VIPR2 [PMID 7733904, 16293762]; WNT5A [PMID 16293762, 20685861].
PDE4B is affected by (-)-demecolcine [PMID 23649840]; 1-chloro-2,4-dinitrobenzene [PMID 17374397]; 17beta-estradiol [PMID 14699072, 20404318, 30165855, 31614463, 32145629]; 3',5'-cyclic AMP [PMID 16293762]; 5-aza-2'-deoxycytidine [PMID 17330099, 23300844]; Arsenic [PMID 16835338, 19654921]; Arsenic Trioxide [PMID 15761015]; Bardoxolone methyl [PMID 28790194]; CGP 52608 [PMID 28238834]; FR900359 [PMID 37730182]; N(6)-dimethylallyladenine [PMID 16129123]; N(alpha)-methyl-L-tryptophan [PMID 31054353]; S-(1,2-dichlorovinyl)-L-cysteine [PMID 33725128, 35811015]; Vincristine [PMID 23649840]; acrylamide [PMID 32763439]; aflatoxin B1 [PMID 27153756]; albuterol [PMID 10763856]; all-trans-retinoic acid [PMID 23724009, 33167477]; benzo[a]pyrene [PMID 21569818, 22316170, 27901495, 35870112]; benzo[e]pyrene [PMID 30157460]; bisphenol A [PMID 31601247]; butanal [PMID 26079696]; calcitriol [PMID 16002434, 26485663]; cimetidine [PMID 11131300]; cisplatin [PMID 23300844, 27594783].
PDE4B is affected by colforsin daropate hydrochloride [PMID 15967414]; crocidolite asbestos [PMID 29523930]; cytarabine [PMID 21198554]; dorsomorphin [PMID 27188386]; doxorubicin [PMID 29803840]; entinostat [PMID 26272509, 27188386]; ethyl methanesulfonate [PMID 23649840]; eugenol [PMID 17374397]; formaldehyde [PMID 20655997, 23649840, 27664576]; fulvestrant [PMID 31601247]; histamine [PMID 11131300]; hydroquinone [PMID 31256213]; irinotecan [PMID 15956246]; iron dichloride [PMID 35984750]; lipopolysaccharide [PMID 20384571, 21266552, 21854221, 22687549, 25613284, 25890327 and 2 more]; lithium chloride [PMID 23527032]; mercury dibromide [PMID 26272509]; methapyrilene [PMID 30157460]; methylmercury chloride [PMID 28001369]; nickel atom [PMID 24768652, 25583101]; nickel sulfate [PMID 16780908, 17374397]; niclosamide [PMID 36318118]; phenylmercury acetate [PMID 27188386]; progesterone [PMID 18497975, 21795739]; rigosertib [PMID 22351695].
PDE4B is affected by roflumilast [PMID 15901792]; rolipram [PMID 10763856]; silicon dioxide [PMID 25351596]; succimer [PMID 26378955]; sulforaphane [PMID 26833863, 31838189]; sunitinib [PMID 31533062]; tamoxifen [PMID 14699072, 20937368]; testosterone [PMID 18535249]; torcetrapib [PMID 23228038]; tunicamycin [PMID 22378314]; valproic acid [PMID 23179753, 24383497, 25192806, 25979313, 27188386, 28001369]; vorinostat [PMID 17330099]; zoledronic acid [PMID 24714768].
PDE4B is in a complex with DISC1 [PMID 16293762, 28263187]; RORA.